spermine biosynthesis

Organisms with evidence: Arabidopsis thaliana col, Archaea, Aves, Bacillus subtilis, Bos taurus, Geobacillus stearothermophilus, Homo sapiens, Mammalia, Physarum polycephalum, Pseudomonas aeruginosa, Saccharomyces cerevisiae, Salmonella enterica enterica serovar Typhimurium, Sulfolobus solfataricus, Teleostei
Source: MetaCyc

Identifier: ARGSPECAT-PWY
Synonyms: Spermine Syn
Pathway class: Amide, Amidine, Amine, and Polyamine Biosynthesis
Linked pathways: spermine -> beta-alanine biosynthesis IV; S-adenosyl-L-methionine -> S-adenosyl-L-methionine biosynthesis; spermidine -> spermidine biosynthesis I
Expected taxonomic range: Eukaryota; Bacteria; Archaea
Key reactions: spermine synthase
References: PMID 4873311, 1409623, 9573363, 2185470, 9467015, 4875413, 3157043, 15459188, 13538999

Summary:
The polyamines (the most common of which are putrescine, spermidine, and spermine) are a group of positively charged organic polycations that are involved in many biological processes, including binding to nucleic acids, stabilizing membranes, and stimulating several enzymes [PMID 3157043, 4873311, 1409623, 2185470]. While it is clear that polyamines are essential for normal cell growth, we still do not fully understand their specific molecular functions in vivo [PMID 3157043]. putrescine and spermidine are found in all life forms, and spermine is found mostly in eukaryotes. A few bacterial species that were reported to contain spermine include Pseudomonas aeruginosa [PMID 4875413] and Geobacillus stearothermophilus [PMID 13538999].

Unlike spermidine, spermine is not essential for viability in eukaryotes. Exogenous spermine supported growth of spermidine-depleted cells only after its degradation into spermidine [Kramer96] and spermine-defficient transgenic mice, which were generated by eliminating the SpmS gene, located on the X chromosome, were viable [PMID 9467015]. Although, the lack of spermine biosynthesis resulted in a phenotype in affected males that included symptoms of circling behavior, hyperactivity, head shaking, inner ear abnormalities, deafness, sterility, a profound postnatal growth retardation, and a propensity to sudden death. The symptoms were eliminated when the gene was overexpressed in the mice. These results showed that spermine synthesis is needed for normal growth, viability, and fertility in male mice [PMID 15459188].

In Saccharomyces cerevisiae the lack of SPE4 had no obvious manifestation on the mutant phenotype and the homozygous Δspe4 diploid cells sporulated normally indicating that spermine in yeast was not essential for growth and development. Hence, the role of spermine in yeast remains unclear and needs further research. The high amino acid identity (50%) between the spermidine synthase and spermine synthase prompted the suggestion that spermine synthase may have been descended from spermidine synthase by gene duplication [PMID 9573363].

spermine is formed by the addition of a propylamine moiety to spermidine, catalyzed by an aminopropyltransferase termed spermine synthase. The source of the propylamine group is decarboxylated S-adenosyl-L-methionine ( S-adenosyl 3-(methylthio)propylamine) which is produced by the action of the pyruvoyl-containing enzyme S-adenosylmethionine decarboxylase. The other product of the aminopropyltransferase reaction is S-methyl-5'-thioadenosine (MTA), which is recycled back to L-methionine.

Steps:
1. S-adenosyl-L-methionine + H+ => S-adenosyl 3-(methylsulfanyl)propylamine + CO2 (EC 4.1.1.50; SAMDECARB-RXN)
   enzyme: adenosylmethionine decarboxylase [Bacillus subtilis], encoded by speH (BSU29010)
   enzyme: S-adenosylmethionine decarboxylase, gene not recorded (protein α cleavage product of SpeD + β cleavage product of SpeD); cofactors: pyruvate, Mg2+; activated by Fe3+, Al3+, Li+, Co2+, Fe2+, Ca2+, Mn2+; inhibited by 5'-(dimethylsulfonio)-5'-deoxyadenosine (competitive), Zn2+, 9-[6(RS)-8-diamino-5,6,7,8-tetradeoxy-β-D-ribo-octofuranosyl]-9H-purin-6-amine, cyanoborohydride, methylglyoxalbis(guanylhydrazone) (competitive), 9-[6(RS)-C-carboxamido-5,6,7-trideoxy-β-D-ribo-octofuranosyl]-9H-purin-6-amine, 9-[6(S),9-diamino-5,6,7,8,9-pentadeoxy-β-D-ribo-nonafuranosyl]-9H-purin-6-amine, 5'-[(3-aminopropyl)methylamino]-5'-deoxyadenosine, spermidine, 5'-[(3-aminopropyl)-amino]-5'-deoxyadenosine, borohydride, ethylglyoxalbis(guanylhydrazone) (competitive), 5'-(aminoiminomethyl)amino-5'-deoxyadenosine, S-adenosyl 3-(methylsulfanyl)propylamine (competitive), phenylhydrazine
   enzyme: S-adenosylmethionine decarboxylase, gene not recorded
   enzyme: S-adenosylmethionine decarboxylase, gene not recorded (protein S-adenosylmethionine decarboxylase, β chain + S-adenosylmethionine decarboxylase, α chain); activated by putrescine; inhibited by S-adenosyl 3-(methylsulfanyl)propylamine (competitive), methylglyoxalbis(guanylhydrazone), semicarbazide, brocresine
   enzyme: S-adenosylmethionine decarboxylase [Bacillus subtilis], encoded by speD
   enzyme: S-adenosylmethionine decarboxylase [Homo sapiens], encoded by AMD1
   enzyme: S-adenosylmethionine decarboxylase [Saccharomyces cerevisiae], encoded by SPE2
   enzyme: S-adenosylmethionine decarboxylase [Escherichia coli], encoded by speD
2. spermidine + S-adenosyl 3-(methylsulfanyl)propylamine => H+ + spermine + S-methyl-5'-thioadenosine (EC 2.5.1.22; SPERMINE-SYNTHASE-RXN)
   enzyme: spermine synthase [Homo sapiens], encoded by SMS (P52788)
   enzyme: spermine synthase, gene not recorded (protein spermine synthase subunit); inhibited by p-chloromercuribenzoate, N-ethylmaleimide, putrescine (competitive), spermine (competitive), S-methyl-5'-thioadenosine (competitive)
   enzyme: spermine synthase [Saccharomyces cerevisiae], encoded by SPE4 (YLR146C)
   enzyme: spermine synthase [Bos taurus], encoded by SMS

Genes (6): speH, speD, AMD1, SPE2, SMS, SPE4
